MNXR198159: S-adenosyl-L-methionine:precorrin-4 C11 methyltransferase

Reaction: S-adenosyl-L-homocysteine + precorrin-5 = S-adenosyl-L-methionine + precorrin-4
Mass and charge balanced.
EC numbers: 2.1.1.133 (precorrin-4 C(11)-methyltransferase)

The same reaction in each source database:
- KEGG R05181 (S-adenosyl-L-methionine:precorrin-4 C11 methyltransferase): S-Adenosyl-L-methionine + Precorrin 4 <=> S-Adenosyl-L-homocysteine + Precorrin 5
- MetaCyc 2.1.1.133-RXN: S-adenosyl-L-methionine + precorrin-4 => precorrin-5 + S-adenosyl-L-homocysteine + H+
- Rhea 22012: precorrin-4 + S-adenosyl-L-methionine = precorrin-5 + S-adenosyl-L-homocysteine
